Compound: Neopikromycin
KEGG compound C20739

[Properties]
- Formula: C28H47NO8
- Exact mass: 525.3302
- Mol weight: 525.67

[Reactions]
- Narbomycin + 2 Reduced ferredoxin + 2 H+ + Oxygen <=> Neopikromycin + 2 Oxidized ferredoxin + H2O (R10626, EC 1.14.15.33, 1.14.13.185)

[Pathways]
- Biosynthesis of 12-, 14- and 16-membered macrolides (map00522)
- Biosynthesis of secondary metabolites (map01110)

[Classification]
- Lipids > PK  Polyketides > PK04 Macrolides and lactone polyketides

[Cross-references]
- PubChem: 254741207
- ChEBI: 85614
